Caspase-6 (CASP6, UniProt P55212)

Organism: Homo sapiens
EC: 3.4.22.59

Function:
Involved in the activation cascade of caspases responsible for apoptosis execution. Cleaves poly(ADP-ribose) polymerase in vitro, as well as lamins. Overexpression promotes programmed cell death.

Regulation:
Caspase-3 activates (+) Caspase-6
Caspase-6 activates (+) Lamin A, Lamin b1, Lamin b2 complex